Pathway: hydrogen sulfide biosynthesis
Organism: Ruthia magnifica subsp. Calyptogena magnifica

Class: Sulfur metabolism

Sub-pathway: sulfite from sulfate
Step 1 of 3: Sulfate adenylyltransferase, gene sat (Rmag_0085), UniProt A1AVC7, EC 2.7.7.4
  sulfate + ATP + H(+) = adenosine 5'-phosphosulfate + diphosphate [RHEA:18133]
  Evidence for the pathway: by sequence model
